EC 3.2.1.6: endo-1,3(4)-beta-glucanase (BRENDA) (part 4 of 4)
Reaction: (Glcbeta(1-3))n + H2O = Laminaripentaose + (Glcbeta(1-3))n-5

Protein in Pseudocardium sachalinense: Bivalvia [Isakov 1972, Sova 1970]
Substrates and products in Pseudocardium sachalinense: laminaribiose + H2O -> D-glucose (0.03% of the rate of laminarin) [Sova 1970]; laminarin + H2O -> D-glucose + laminaribiose + laminaritriose + laminaritetraose + laminaripentaose + laminarihexaose (product: D-glucose + laminaribiose) [Sova 1970]
Specific activity in Pseudocardium sachalinense: 350 µmol/min/mg (purified enzyme) [Sova 1970]
Source tissue in Pseudocardium sachalinense: crystalline style [Sova 1970]
Molecular weight in Pseudocardium sachalinense: 22000 Da (gel filtration) [Sova 1970]
pH optimum in Pseudocardium sachalinense: 5.8 (in 100 mM acetate buffer) [Sova 1970]
pH range in Pseudocardium sachalinense: 3.5-6.5 [Sova 1970]
Temperature optimum in Pseudocardium sachalinense: 45 °C [Isakov 1972, Sova 1970]
Thermal stability in Pseudocardium sachalinense: 20-60 °C (at 20°C 8% loss of activity, loss of 80% of activity after heating at 60°C for 3 min) [Sova 1970]
Storage in Pseudocardium sachalinense: 0°C, 7 days, no detectable loss of activity [Sova 1970]
Names used in Pseudocardium sachalinense: laminarinase [Isakov 1972, Sova 1970]

Protein in Thermotoga neapolitana: studied in [Zverlov 1997]
Substrates and products in Thermotoga neapolitana: laminarin + H2O -> D-glucose + laminaribiose + laminaritriose + laminaritetraose + laminaripentaose + laminarihexaose (product: laminaritriose) [Zverlov 1997]
Molecular weight in Thermotoga neapolitana: 73000 Da (SDS-PAGE) [Zverlov 1997]
pH optimum in Thermotoga neapolitana: 6.1-6.3 [Zverlov 1997]
Temperature optimum in Thermotoga neapolitana: 85-95 °C [Zverlov 1997]
Thermal stability in Thermotoga neapolitana: 95-100 °C (incubation at 100°C: 82% of initial activity at 95°C, 57% at 100°C) [Zverlov 1997]
Stability in Thermotoga neapolitana: 30% of activity at 1% SDS w/v after 20 min incubation [Zverlov 1997]
Organic solvents in Thermotoga neapolitana: Ethanol (40% of activity after 20 min incubation with 10% v/v ethanol) [Zverlov 1997]
Purification in Thermotoga neapolitana: from recombinant Escherichia coli cells [Zverlov 1997]
Application in Thermotoga neapolitana: agriculture (disease protection of plants because of antimycotic activity in combination with chitinases) [Zverlov 1997]
Names used in Thermotoga neapolitana: endo-1,3-beta-glucanase [Zverlov 1997]; laminarinase [Zverlov 1997]

Protein in Trichoderma harzianum: studied in [Thrane 1997]
Inhibitors (-) in Trichoderma harzianum: 2-mercaptoethanol (75% loss of activity by 1%) [Thrane 1997]; Hg2+ (complete inhibition by 2 mM HgSO4) [Thrane 1997]
Localisation in Trichoderma harzianum: extracellular [Thrane 1997]
Source tissue in Trichoderma harzianum: culture medium [Thrane 1997]
Molecular weight in Trichoderma harzianum: 17000 Da [Thrane 1997]
pH optimum in Trichoderma harzianum: 5-5.5 [Thrane 1997]
Temperature optimum in Trichoderma harzianum: 40 °C [Thrane 1997]
Stability in Trichoderma harzianum: complete inactivation by 1% SDS [Thrane 1997]
Application in Trichoderma harzianum: agriculture (synergistic effect with fungicide Fongarid) [Thrane 1997]
Names used in Trichoderma harzianum: endo-1,3-beta-glucanase [Thrane 1997]

Protein in Theobroma cacao: studied in [Britto 2013]
Function in Theobroma cacao: the enzyme has an active site of 13 amino acids typical of glucanase with beta-1,3 and 1,4 action mode, comparative molecular modelling, overview. The enzyme's active site is composed of 13 amino acids, Trp93, Leu94, Lys95, Asp96, His97, Gly98, Pro99, Asp100, Lys101, Gly102, Phe103, Glu104, Asp105, a space of 2831 A, and presents alpha-helices and loop structures [Britto 2013]; physiological function (the enzyme causes hydrolysis of the membrane of hyphae from Moniliophthora perniciosa. Recombinant beta-1,3-1,4-glucanase from Theobroma cacao impairs Moniliophthora perniciosa strain ALF553 mycelial growth) [Britto 2013]
Subunits in Theobroma cacao: x * 25580, sequence calculation, x * 22000, recombinant enzyme, SDS-PAGE [Britto 2013]; monomer (the enzyme is a single chain protein presenting 7 alpha-helices, 10 beta-sheets and 4 salt bridges) [Britto 2013]
Molecular weight in Theobroma cacao: 22000 Da (x * 25580, sequence calculation, x * 22000, recombinant enzyme, SDS-PAGE) [Britto 2013]; 25580 Da (x * 25580, sequence calculation, x * 22000, recombinant enzyme, SDS-PAGE) [Britto 2013]
Cloning in Theobroma cacao: DNA and amino acid sequence determination and analysis, phylogenetic analysis, recombinant heterologous enzyme expression of His-tagged enzyme in Escherichia coli strain Rosetta (DE3) [Britto 2013]
Purification in Theobroma cacao: recombinant His-tagged enzyme from Escherichia coli strain Rosetta (DE3) by nickel affinity chromatography [Britto 2013]
Names used in Theobroma cacao: beta-1,3-1,4-glucanase [Britto 2013]; TcGlu2 [Britto 2013]

Protein in Rasamsonia emersonii CBS 814.70: two endo-beta-D-glucanases EG VI and EG VII [McCarthy 2003]; studied in [Murray 2001]
Substrates and products in Rasamsonia emersonii CBS 814.70: 1,3-1,4-beta-D-glucan + H2O -> cellooligosaccharide (soluble, from barley, endo-acting enzyme, preference for mixed-link 1,3-1,4-beta-D-glucan substrates, highest catalytic efficiency with barley 1,3-1,4-beta-D-glucan; product: spectrum of oligosaccharide products by EG VI and EG VII including linear beta-1,4-gluco and mixed-link oligosaccharides, relative distribution of the cellooligosaccharides DP 1-5 after 24 h incubation) [McCarthy 2003]; carboxymethylcellulose + H2O -> cellobiose + cellotriose + glucose (soluble, 1,4-beta-D-glucan, endo-acting enzyme; product: EG VI releases mainly cellobiose and almost equimolar amounts of cellotriose and glucose, EG VII yields mainly cellobiose and glucose as final reaction products) [McCarthy 2003]; laminaran + H2O -> ? (from Laminaria digitata, 1,3-beta-glucan) [McCarthy 2003]; lichenan + H2O -> cellooligosaccharide (from Cetraria islandica, endo-acting enzyme, preference for mixed-link 1,3-1,4-beta-D-glucan substrates, rapid hydrolysis; product: spectrum of oligosaccharide products by EG VI and EG VII) [McCarthy 2003]; one active site per enzyme molecule [McCarthy 2003]; barley beta-glucan + H2O -> ? [Murray 2001]; lichenan + H2O -> ? [Murray 2001]; enzyme is active on 1,3-1,4-beta-D-glucans, with no activity against a range of aryl and methylumbelliferyl-beta-glycosides, alpha- and beta-linked polysaccharides, including oat spelts xylan, rhodymenan, and polygalacturonic acid, avicel, laminarin or pachyman [Murray 2001]

Protein in Hordeum vulgare: barley [Slakeski 1992, Mueller 1998]
Natural substrates and products in Hordeum vulgare: beta-D-glucans + H2O -> ? (enzyme involved in cell wall metabolism) [Slakeski 1992]
Substrates and products in Hordeum vulgare: beta-glucan + H2O -> laminaridextrins (1-4)-beta-glucan) [Slakeski 1992]
Inhibitors (-) in Hordeum vulgare: epoxyalkyl-beta-glycosides (active site directed inhibition) [Mueller 1998]
Source tissue in Hordeum vulgare: epithelium (aleurone and scutellar epithelium) [Slakeski 1992]; seed (germinated) [Slakeski 1992]; seedling (young leaves and roots) [Slakeski 1992]
Post-translational modification in Hordeum vulgare: glycoprotein [Mueller 1998]
Names used in Hordeum vulgare: 1,3-1,4-beta-glucanase EII (barley) [Mueller 1998]

Protein in Thermoclostridium stercorarium: studied in [Zhao 2005, Araki 2004]
Substrates and products in Thermoclostridium stercorarium: barley beta-glucan + H2O -> ? [Zhao 2005, Araki 2004]; lichenan + H2O -> ? [Zhao 2005, Araki 2004]
Variants in Thermoclostridium stercorarium: engineering of truncated enzyme composed of two family-22 carbohydrate-binding modules and the catalytic module (rCBM22-CM), an enzyme composed of the catalytic module and family-9 carbohydrate-binding module (rCM-CBM9), and the catalytic module polypeptide. Although the addition of family-9 carbohydrate-binding module to rCM and rCM22-CM does not significantly change catalytic activity towards xylan and beta-1,3-1,4-glucan, the addition of family-22 carbohydrate-binding module to rCM and rCM-CBM9 drastically enhances catalytic activity towards xylan and especially beta-1,3-1,4-glucan. The addition of family-22 carbohydrate-binding module to rCM and rCM-CBM9 shofts the optimum temperature from 65°C to 75°C, but that of family-9 carbohydrate-binding module to rCM and rCM-22-CM does not affect the optimum temperature [Zhao 2005]; construction of truncated proteins: a recombinant catalytic module polypeptide (rCD), a carbohydrate-binding module polypeptide composed of two family-22 carbohydrate-binding modules (rCBM) and a polypeptide composed of the family-22 carbohydrate-binding modules and the catalytic module (rCBM-CD). rCBM-CD is highly active towards beta-1,3-1,4-glucan, rCD is negligibly active towards the same substrate. The Vmax/KM value of rCBM-CD for beta-1,3-1,4-glucan is 7.8 times larger than that for oat-spelt xylan [Araki 2004]
Cloning in Thermoclostridium stercorarium: expression of recombinant truncated proteins in Escherichia coli [Araki 2004]
Names used in Thermoclostridium stercorarium: Xyn10B (modular enzyme composed of two family-22 carbohydrate-binding modules, a family-9 carbohydrate-binding module, and two S-layer homologous modules) [Zhao 2005]; CBM-CD [Araki 2004]; Xyn10B (modular enzyme comprising two family-22 carbohydrate-binding modules (CBMs), a family-10 catalytic module of glycoside hydrolases, a family-9 carbohydrate-binding module, and two S-layer homologous modules consecutively from the N-terminus) [Araki 2004]

Protein in Synechocystis sp. PCC 6803: slr0897 (Q55365) [Tamoi 2007]
Natural substrates and products in Synechocystis sp. PCC 6803: SsGlc functions in salt stress tolerance in Synechocystis PCC6803 [Tamoi 2007]
Substrates and products in Synechocystis sp. PCC 6803: beta-glucan + H2O -> ? (the enzyme hydrolyses the beta-1,4-glycosidic linkage of barley beta-glucan through an inverting mechanism) [Tamoi 2007]; lichenan + H2O -> ? [Tamoi 2007]; no activity towards cellulose, curdlan or laminarin [Tamoi 2007]
Cloning in Synechocystis sp. PCC 6803: expression in Escherichia coli [Tamoi 2007]
Names used in Synechocystis sp. PCC 6803: beta-1,3-1,4-glucanase [Tamoi 2007]; SsGlc [Tamoi 2007]

Protein in Pisum sativum: studied in [Wong 1980]
Natural substrates and products in Pisum sativum: polysaccharides + H2O -> oligosaccharides (role in maintenance of channels for communication and translocation through cell walls) [Wong 1980]
Substrates and products in Pisum sativum: carboxymethylpachyman + H2O -> D-glucose + carboxymethyl-(1-3,1-4)-beta-D-glucan [Wong 1980]; laminarin + H2O -> D-glucose + laminaribiose + laminaritriose + laminaritetraose + laminaripentaose + laminarihexaose (product: laminaridextrins + D-glucose) [Wong 1980]
Source tissue in Pisum sativum: culture medium [Wong 1980]; seedling [Wong 1980]
Names used in Pisum sativum: 1,3-beta-D-glucanase [Wong 1980]

Protein in Saccharomyces cerevisiae: studied in [Villa 1980]
Specific activity in Saccharomyces cerevisiae: 0.4 µmol/min/mg [Villa 1980]
Localisation in Saccharomyces cerevisiae: cell wall [Villa 1980]
Molecular weight in Saccharomyces cerevisiae: 160000 Da (gel filtration) [Villa 1980]
pH optimum in Saccharomyces cerevisiae: 5.5 (in 0.05 M sodium succinate buffer with laminarin as substrate) [Villa 1980]
Names used in Saccharomyces cerevisiae: endo-beta-(1-3)-D-glucanase [Villa 1980]; laminarinase II [Villa 1980]

Protein in Secale cereale: rye [Manners 1973b]
Natural substrates and products in Secale cereale: beta-D-glucans + H2O -> ? (in vivo probably facilitation of solubilisation of cell wall glucan) [Manners 1973b]
Substrates and products in Secale cereale: carboxymethylpachyman + H2O -> D-glucose + carboxymethyl-(1-3,1-4)-beta-D-glucan [Manners 1973b]; laminarin + H2O -> D-glucose + laminaribiose + laminaritriose + laminaritetraose + laminaripentaose + laminarihexaose [Manners 1973b]
Inhibitors (-) in Secale cereale: Phenylmercuric nitrate (loss of 93% of activity after preincubation of enzyme for with 5 mg/ml for 30 min) [Manners 1973b]
pH optimum in Secale cereale: 5.2 [Manners 1973b]
Names used in Secale cereale: endo-beta-1,3-glucanase [Manners 1973b]

Protein in Lysobacter enzymogenes: A0A0K2GVV7 (bifunctional CMCase and chitosanase, reactions of EC 3.2.1.4 and EC 3.2.16, respectively) [Saraihom 2016]
Substrates and products in Lysobacter enzymogenes: chitosan + H2O -> ? [Saraihom 2016]
Specific activity in Lysobacter enzymogenes: 23.4 µmol/min/mg (pH 5.0, 40°C) [Saraihom 2016]
Subunits in Lysobacter enzymogenes: x * 41000, SDS-PAGE [Saraihom 2016]
pH optimum in Lysobacter enzymogenes: 5 (assay at) [Saraihom 2016]
Temperature optimum in Lysobacter enzymogenes: 40 °C (assay at) [Saraihom 2016]
Names used in Lysobacter enzymogenes: Cel8A [Saraihom 2016]

Protein in Botrytis cinerea: studied in [Martinez 1983]
Substrates and products in Botrytis cinerea: lichenin + H2O -> beta-D-glucopyranosyl-(1->3)-[beta-D-glucopyranosyl-(1->3)-beta-D-glucopyranosyl-(1->4)]-beta-D-glucopyranose + lichenin oligomers (product: laminaripentaose + D-glucose) [Martinez 1983]
KM in Botrytis cinerea: 9.09 mM for D-glucose [Martinez 1983]
Source tissue in Botrytis cinerea: culture medium [Martinez 1983]
pH optimum in Botrytis cinerea: 4 [Martinez 1983]
Names used in Botrytis cinerea: 1,3-(4)-beta-glucanase (endoglucanase) [Martinez 1983]

Protein in Bacteroides fragilis: studied in [Salyers 1977]
Substrates and products in Bacteroides fragilis: laminarin + H2O -> D-glucose + laminaribiose + laminaritriose + laminaritetraose + laminaripentaose + laminarihexaose [Salyers 1977]
Specific activity in Bacteroides fragilis: 0.13 µmol/min/mg (laminarin as substrate) [Salyers 1977]
Localisation in Bacteroides fragilis: cell bound [Salyers 1977]
Names used in Bacteroides fragilis: beta-D-(1-3)-glucanase [Salyers 1977]; laminarinase [Salyers 1977]

Protein in Bacteroides thetaiotaomicron: studied in [Salyers 1977]
Substrates and products in Bacteroides thetaiotaomicron: laminarin + H2O -> D-glucose + laminaribiose + laminaritriose + laminaritetraose + laminaripentaose + laminarihexaose (product: 70-90% D-glucose, small amounts of laminaribiose and D-glucose oligomers of 3-4 D-glucose units) [Salyers 1977]
Specific activity in Bacteroides thetaiotaomicron: 0.12 µmol/min/mg (laminarin as substrate) [Salyers 1977]
Localisation in Bacteroides thetaiotaomicron: cell bound [Salyers 1977]
Names used in Bacteroides thetaiotaomicron: beta-D-(1-3)-glucanase [Salyers 1977]; laminarinase [Salyers 1977]

Protein in Parabacteroides distasonis: studied in [Salyers 1977]
Substrates and products in Parabacteroides distasonis: laminarin + H2O -> D-glucose + laminaribiose + laminaritriose + laminaritetraose + laminaripentaose + laminarihexaose [Salyers 1977]
Specific activity in Parabacteroides distasonis: 0.03 µmol/min/mg (laminarin as substrate) [Salyers 1977]
Localisation in Parabacteroides distasonis: cell bound [Salyers 1977]
Names used in Parabacteroides distasonis: beta-D-(1-3)-glucanase [Salyers 1977]; laminarinase [Salyers 1977]

Protein in Niallia circulans: ATCC21367 [Kim 2004]
Substrates and products in Niallia circulans: beta-glucan + H2O -> ? [Kim 2004]
Cloning in Niallia circulans: the enda-beta-(1-3),(1-4)-glucanase gene bglBC1 is modified by substituting its native promoter with a strong promoter, BJ27X, to increase expression of the gene when cloned into Bacillus subtilis RM125 and Bacillus megaterium ATCC14945 [Kim 2004]
Application in Niallia circulans: synthesis (the major products of water-soluble beta-glucan hydrolyzed by over-produced endo-beta-(1-3),(1-4)-glucanase are trioligosaccharides and tetrasaccharides, which can be developed as useful products such as antihypercholesterolemic, anti-hypertriglyceridemic, and anti-hyperglycemic agents) [Kim 2004]
Names used in Niallia circulans: bglBC1 [Kim 2004]; enda-beta-(1-3),(1-4)-glucanase [Kim 2004]

Protein in Laceyella putida JAM FM3001: A0A0P0UPC6 [Kobayashi 2016]
Substrates and products in Laceyella putida JAM FM3001: laminarin + H2O -> ? (48% of the activity with curdlan) [Kobayashi 2016]; laminaritetraose + H2O -> D-glucose + laminaribiose + laminaritriose [Kobayashi 2016]; laminaritriose + H2O -> D-glucose + laminaribiose [Kobayashi 2016]; no substrates: xylan, colloidal chitin, carboxymethyl cellulose, polygalacturonic acid, pectin and laminaribiose [Kobayashi 2016]; pachyman + H2O -> ? (223% of the activity with curdlan) [Kobayashi 2016]

Protein in Cellulosimicrobium funkei HY-13: A0A0P0IZM9 [Kim 2016]
Substrates and products in Cellulosimicrobium funkei HY-13: avicel + H2O -> ? [Kim 2016]; carboxymethylcellulose + H2O -> ? (45% of the activity with barley beta-1,3-1,4-D-glucan) [Kim 2016]; cellopentaose + H2O -> cellobiose + cellotriose [Kim 2016]; lichenan + H2O -> ? (48% of the activity with barley beta-1,3-1,4-D-glucan) [Kim 2016]; activity in decreasing order is barley beta-1,3-1,4-D-glucan, carboxymethylcellulose, lichenan, avicel, konjac glucomannan. No substrates: cellobiose, cellotriose, p-nitrophenyl derivatives of mono- and disaccharides, or beta-1,3-D-glucan, beta-1,4-D-galactomannan, and beta-1,4-D-xylan [Kim 2016]

Protein in Phaffia rhodozyma: CBS 6938 [Bang 1999]
Substrates and products in Phaffia rhodozyma: beta-glucan + H2O -> laminaridextrins [Bang 1999]
Localisation in Phaffia rhodozyma: extracellular [Bang 1999]
Source tissue in Phaffia rhodozyma: culture medium [Bang 1999]
Names used in Phaffia rhodozyma: endo-beta-1,3(4)-glucanase [Bang 1999]

Protein in Humicola insolens Y1: A0A0U2RV57 [Li 2017]
Substrates and products in Humicola insolens Y1: barley beta-glucan + H2O -> ? [Li 2017]; laminarin + H2O -> ? [Li 2017]; lichenan + H2O -> ? [Li 2017]; no substrates: carboxymethylcellulose, birchwood xylan, avicel and filter paper [Li 2017]

Protein in Penicillium italicum: studied in [Santos 1977]
Substrates and products in Penicillium italicum: laminarin + H2O -> D-glucose + laminaribiose + laminaritriose + laminaritetraose + laminaripentaose + laminarihexaose (product: laminaridextrins + D-glucose) [Santos 1977]
Localisation in Penicillium italicum: cell bound [Santos 1977]
Names used in Penicillium italicum: beta-1,3-glucanase [Santos 1977]

Protein in Fibrobacter succinogenes: studied in [Tsai 2005]
Substrates and products in Fibrobacter succinogenes: lichenan + H2O -> beta-D-glucopyranosyl-(1-3)-beta-D-glucopyranosyl-(1-4)-D-glucopyranose + ? [Tsai 2005]
Crystal structure in Fibrobacter succinogenes: crystal structure of truncated Fsbeta-glucanase in complex with beta-1,3-1,4-cellotriose, resolution of 2.3 A [Tsai 2005]
Names used in Fibrobacter succinogenes: Fsbeta-glucanase [Tsai 2005]

Protein in Trichoderma sp.: studied in [Kuge 2015]
Substrates and products in Trichoderma sp.: beta-1,3-1,4-glucan + H2O -> ? (product: high viscosity glucan, 41% of the activity with laminarin, medium and low viscosity, 9% of the activity with laminarin, respectively) [Kuge 2015]; beta-Glc-(1->3)-beta-Glc-(1->4)-beta-Glc-(1->3)-beta-Glc-(1->4)-Glc + H2O -> beta-Glc-(1->3)-beta-Glc-(1->4)-beta-Glc + ? (product: main product, plus some tetrasaccharide. The enzyme acts on both beta-1,4-linkages of substrate) [Kuge 2015]; laminarin + H2O -> ? [Kuge 2015]

Protein in Lentinula edodes: studied in [Leatham 1985]
Names used in Lentinula edodes: laminarinase [Leatham 1985]
Organism in Lentinula edodes: shiitake mushroom [Leatham 1985]

Protein in Irpex lacteus: studied in [Kawai 1978]
Names used in Irpex lacteus: laminarinase [Kawai 1978]
Organism in Irpex lacteus: Polyporus tulipiferae [Kawai 1978]

Protein in Basidiomycota: studied in [Totani 1983]
Purification in Basidiomycota: affinity chromatography [Totani 1983]
Application in Basidiomycota: analysis use in structural analysis of polysaccharides [Totani 1983]

Protein in Bacillus licheniformis EGW039 / CGMCC 0635: studied in [Teng 2006]
Substrates and products in Bacillus licheniformis EGW039 / CGMCC 0635: beta-glucan + H2O -> ? (barley beta-glucan) [Teng 2006]; lichenan + H2O -> ? [Teng 2006]

Protein in Cherax destructor Clark 1936: studied in [Allardyce 2008]
Substrates and products in Cherax destructor Clark 1936: laminarin + H2O -> D-glucose + laminarioligosaccharides [Allardyce 2008]; laminarinase hydrolyses both beta-1,3-glycosidic bonds and beta-1,4-glycosidic bonds [Allardyce 2008]

Protein in Bacillus subtilis MA139: A8CGP1 (isolated from pig intestine) [Qiao 2009]
Substrates and products in Bacillus subtilis MA139: beta-1,3-1,4-glucan + H2O -> ? (from Hordeum vulgare, preferred substrate) [Qiao 2009]; lichenan + H2O -> ? [Qiao 2009]

Protein in Phaffia rhodozyma CBS 6938: CBS 6938 [Bang 1999]
Substrates and products in Phaffia rhodozyma CBS 6938: beta-glucan + H2O -> laminaridextrins [Bang 1999]

Protein in Niallia circulans ATCC 21367: ATCC21367 [Kim 2004]
Substrates and products in Niallia circulans ATCC 21367: beta-glucan + H2O -> ? [Kim 2004]

Protein in Lysobacter enzymogenes 521: A0A0K2GVV7 (bifunctional CMCase and chitosanase, reactions of EC 3.2.1.4 and EC 3.2.16, respectively) [Saraihom 2016]
Substrates and products in Lysobacter enzymogenes 521: chitosan + H2O -> ? [Saraihom 2016]

Protein in Bacillus subtilis BF7658: gene gls [Li 2009]

Protein in Aspergillus fumigatus ATCC MYA-4609: AFUA_5G02280 (Q4WEA1), AFUA_1G05290 (Q4WJP2), AFUA_4G13360 (Q4WQM7), AFUA_2G14360 (Q4X084) [Mouyna 2016]

Protein in Coprinopsis cinerea ATCC MYA-4618: CC1G_01665 (A8N2G5) [Wang 2017]

References:
[Leatham 1985] Leatham, G.F. Extracellular enzymes produced by the cultivated mushroom Lentinus edodes during degradation of a lignocellulosic medium (1985), Appl. Environ. Microbiol., 50, 859-867.
[Wong 1980] Wong, Y.S.; MacClachlan, G.A. 1,3-beta-D-Glucanases from Pisum sativum seedlings (1980), Plant Physiol., 65, 222-228.
[Villa 1980] Villa, T.G.; Phaff, H.J. Recovery of invertase and laminarinases from industrial waste broth of baker's yeast (1980), Eur. J. Appl. Microbiol. Biotechnol., 9, 9-14.
[Martinez 1983] Martinez, M.J.; Reyes, F.; Lahoz, R.; Perez-Leblic, M.I. Lytic enzymes in autolysis of Botrytis cinerea (1983), FEMS Microbiol. Lett., 19, 157-160.
[Kawai 1978] Kawai, M.; Noguchi, M.; Shimura, G.; Suga, Y.; Samejima, H. Effect of different culture conditions on production of cellulolytic and plant tissue macerating enzymes by Irpex lacteus Fr. (1978), Agric. Biol. Chem., 42, 333-337.
[Salyers 1977] Salyers, A.A.; Palmer, J.K.; Wilkins, T.D. Laminarinase (beta-glucanase) activity in Bacteroides from the human colon (1977), Appl. Environ. Microbiol., 33, 1118-1124.
[Santos 1977] Santos, T.; Villanueva, J.R.; Nombela, C. Production and catabolite repression of Penicillium italicum beta-glucanases (1977), J. Bacteriol., 129, 52-58.
[Slakeski 1992] Slakeski, N.; Fincher, G.B. Barley (1-3,1-4)-beta-glucanase isoenzyme E1 gene expression is medaited by auxin and giberellic acid (1992), FEBS Lett., 306, 98-102.
[Isakov 1972] Isakov, V.V.; Sova, V.V.; Denisenko, V.A.; Sakharovsky, V.G.; Elyakova, L.A.; Dzizenko, A.K. A study of the action of laminarinases from Spisula sacchalinensis by the use of nuclear magnetic resonance (1972), Biochim. Biophys. Acta, 268, 184-186.
[Sova 1970] Sova, V.V.; Elyakova, L.A.; Vaskovsky, V.E. Purification and some properties of beta-1,3-glucan glucanohydrolase from the crystalline style of bivalvia, Spisula sacchalinensis (1970), Biochim. Biophys. Acta, 212, 111-115.
[Totani 1983] Totani, K.; Harumiya, S.; Nanjo, F.; Usui, T. Substrate affinity chromatography of beta-1,3-glucanase from Basidiomycetes species (1983), Agric. Biol. Chem., 47, 1159-1162.
[Manners 1973b] Manners, D.J.; Marshall, J.J. Some properties of a beta-1,3-glucanase from rye (1973), Phytochemistry, 12, 547-553.
[Mueller 1998] Mueller, J.J.; Thomsen, K.K.; Heinemann, U. Crystal structure of barley 1,3-1,4-beta-glucanase at 2.0-A resolution and comparison with Bacillus 1,3-1,4-beta-glucanase (1998), J. Biol. Chem., 273, 3438-3446.
[Zverlov 1997] Zverlov, V.V.; Volkov, I.Y.; Velikodvorskaya, T.V.; Schwarz, W.H. Highly thermostable endo-1,3-beta-glucanase (laminarinase) LamA from Thermotoga neapolitana: nucleotide sequence of the gen and characterization of the recombinant gene product (1997), Microbiology, 143, 1701-1708.
[Bang 1999] Bang, M.L.; Villadsen, I.; Sandal, T. Cloning and characterization of an endo-beta-1,3(4)glucanase and an aspartic protease from Phaffia rhodozyma CBS 6938 (1999), Appl. Microbiol. Biotechnol., 51, 215-222.
[Thrane 1997] Thrane, C.; Tronsmo, A.; Jensen, D.F. endo-1,3-beta-Glucanase and cellulase from Trichoderma harzianum: purification and partial characterization, induction of and biological activity against plant pathogenic Pythium spp. (1997), Eur. J. Plant Physiol., 103, 331-344.
[McCarthy 2003] McCarthy, T.; Hanniffy, O.; Savage, A.V.; Tuohy, M.G. Catalytic properties and mode of action of three endo-beta-glucanases from Talaromyces emersonii on soluble beta-1,4- and beta-1,3;1,4-linked glucans (2003), Int. J. Biol. Macromol., 33, 141-148.
[Zhao 2005] Zhao, G.; Ali, E.; Araki, R.; Sakka, M.; Kimura, T.; Sakka, K. Function of the family-9 and family-22 carbohydrate-binding modules in a modular beta-1,3-1,4-glucanase/xylanase derived from Clostridium stercorarium Xyn10B (2005), Biosci. Biotechnol. Biochem., 69, 1562-1567.
[Kim 2004] Kim, K.H.; Kim, Y.O.; Ko, B.S.; Youn, H.J.; Lee, D.S. Over-expression of the gene (bglBC1) from Bacillus circulans encoding an endo-beta-(1-->3),(1-->4)-glucanase useful for the preparation of oligosaccharides from barley beta-glucan (2004), Biotechnol. Lett., 26, 1749-1755.
[Araki 2004] Araki, R.; Ali, M.K.; Sakka, M.; Kimura, T.; Sakka, K.; Ohmiya, K. Essential role of the family-22 carbohydrate-binding modules for beta-1,3-1,4-glucanase activity of Clostridium stercorarium Xyn10B (2004), FEBS Lett., 561, 155-158.
[Tsai 2005] Tsai, L.C.; Shyur, L.F.; Cheng, Y.S.; Lee, S.H. Crystal structure of truncated Fibrobacter succinogenes 1,3-1,4-beta-D-glucanase in complex with beta-1,3-1,4-cellotriose (2005), J. Mol. Biol., 354, 642-651.
[Teng 2006] Teng, D.; Wang, J.H.; Fan, Y.; Yang, Y.L.; Tian, Z.G.; Luo, J.; Yang, G.P.; Zhang, F. Cloning of beta-1,3-1,4-glucanase gene from Bacillus licheniformis EGW039 (CGMCC 0635) and its expression in Escherichia coli BL21 (DE3) (2006), Appl. Microbiol. Biotechnol., 72, 705-712.
[Tamoi 2007] Tamoi, M.; Kurotaki, H.; Fukamizo, T. beta-1,4-Glucanase-like protein from the cyanobacterium Synechocystis PCC6803 is a beta-1,3-1,4-glucanase and functions in salt stress tolerance (2007), Biochem. J., 405, 139-146.
[Allardyce 2008] Allardyce, B.J.; Linton, S.M. Purification and characterisation of endo-beta-1,4-glucanase and laminarinase enzymes from the gecarcinid land crab Gecarcoidea natalis and the aquatic crayfish Cherax destructor (2008), J. Exp. Biol., 211, 2275-2287.
[Qiao 2009] Qiao, J.; Dong, B.; Li, Y.; Zhang, B.; Cao, Y. Cloning of a beta-1,3-1,4-glucanase gene from Bacillus subtilis MA139 and its functional expression in Escherichia coli (2009), Appl. Biochem. Biotechnol., 152, 334-342.
[Li 2009] Li, X.; Huang, X.; Shao, X.; Li, L. Functional cell surface display of endo-beta-1,3-1,4-glucanase in Lactococcus lactis using N-acetylmuraminidase as the anchoring motif (2009), Sheng Wu Gong Cheng Xue Bao, 25, 89-94.
[Britto 2013] Britto, D.S.; Pirovani, C.P.; Andrade, B.S.; Dos Santos, T.P.; Pungartnik, C.; Cascardo, J.C.; Micheli, F.; Gesteira, A.S. Recombinant beta-1,3-1,4-glucanase from Theobroma cacao impairs Moniliophthora perniciosa mycelial growth (2013), Mol. Biol. Rep., 40, 5417-5427.
[Kobayashi 2016] Kobayashi, T.; Uchimura, K.; Kubota, T.; Nunoura, T.; Deguchi, S. Biochemical and genetic characterization of beta-1,3 glucanase from a deep subseafloor Laceyella putida (2016), Appl. Microbiol. Biotechnol., 100, 203-214.
[Kuge 2015] Kuge, T.; Nagoya, H.; Tryfona, T.; Kurokawa, T.; Yoshimi, Y.; Dohmae, N.; Tsubaki, K.; Dupree, P.; Tsumuraya, Y.; Kotake, T. Action of an endo-beta-1,3(4)-glucanase on cellobiosyl unit structure in barley beta-1,3:1,4-glucan (2015), Biosci. Biotechnol. Biochem., 79, 1810-1817.
[Mouyna 2016] Mouyna, I.; Aimanianda, V.; Hartl, L.; Prevost, M.C.; Sismeiro, O.; Dillies, M.A.; Jagla, B.; Legendre, R.; Coppee, J.Y.; Latge, J.P. GH16 and GH81 family beta-(1,3)-glucanases in Aspergillus fumigatus are essential for conidial cell wall morphogenesis (2016), Cell. Microbiol., 18, 1285-1293.
[Murray 2001] Murray, P.G.; Grassick, A.; Laffey, C.D.; Cuffe, M.M.; Higgins, T.; Savage, A.V.; Planas, A.; Tuohy, M.G. Isolation and characterization of a thermostable endo-beta-glucanase active on 1,3-1,4-beta-D-glucans from the aerobic fungus Talaromyces emersonii CBS 814.70 (2001), Enzyme Microb. Technol., 29, 90-98 .
[Saraihom 2016] Saraihom, S.; Kobayashi, D.; Lotrakul, P.; Prasongsuk, S.; Eveleigh, D.; Punnapayak, H. First report of a tropical Lysobacter enzymogenes producing bifunctional endoglucanase activity towards carboxymethylcellulose and chitosan (2016), Ann. Microbiol., 66, 907-919 .
[Kim 2016] Kim, D.; Lee, M.; Cho, H.; Lee, J.; Lee, M.; Chung, C.; Shin, D.; Rhee, Y.; Son, K.; Park, H. Genetic and functional characterization of an extracellular modular GH6 endo-beta-1,4-glucanase from an earthworm symbiont, Cellulosimicrobium funkei HY-13 (2016), Antonie van Leeuwenhoek, 109, 1-12 .
[Wang 2017] Wang, J.; Kang, L.; Liu, Z.; Yuan, S. Gene cloning, heterologous expression and characterization of a Coprinopsis cinerea endo-beta-1,3(4)-glucanase (2017), Fungal Biol., 121, 61-68 .
[Li 2017] Li, J.; Xu, X.; Shi, P.; Liu, B.; Zhang, Y.; Zhang, W. Overexpression and characterization of a novel endo-beta-1,3(4)-glucanase from thermophilic fungus Humicola insolens Y1 (2017), Protein Expr. Purif., 138, 63-68 .